# myxalamid-type polyketide synthase MxaB
KEGG ortholog K15643
Symbol: mxaB

## Pathways
  Type I polyketide structures (map01052)
